BioModels BIOMD0000000915: Sun2018 - Instantaneous mutation rate in cancer initiation and progression

Organism: Homo sapiens
Publication: PMID 30463617, doi:10.1109/BIBM.2017.8217639
Annotated as: NCIT:C12393, NCIT:C94346, EFO:0002618, EFO:0000311

  Background
Cancer is one of the leading causes for the morbidity and mortality worldwide. Although substantial studies have been conducted theoretically and experimentally in recent years, it is still a challenge to explore the mechanisms of cancer initiation and progression. The investigation for these problems is very important for the diagnosis of cancer diseases and development of treatment schemes. Results
To accurately describe the process of cancer initiation, we propose a new concept of gene initial mutation rate based on our recently designed mathematical model using the non-constant mutation rate. Unlike the widely-used average gene mutation rate that depends on the number of mutations, the gene initial mutation rate can be used to describe the initiation process of a single patient. In addition, we propose the instantaneous tumour doubling time that is a continuous function of time based on the non-constant mutation rate. Our proposed concepts are supported by the clinic data of seven patients with advanced pancreatic cancer. The regression results suggest that, compared with the average mutation rate, the estimated initial mutation rate has a larger value of correlation coefficient with the patient survival time. We also provide the estimated tumour size of these seven patients over time. Conclusions
The proposed concepts can be used to describe the cancer initiation and progression for different patients more accurately. Since a quantitative understanding of cancer progression is important for clinical treatment, our proposed model and calculated results may provide insights into the development of treatment schemes and also have other clinic implications.  

Compartments: Cell (size 1) NCIT:C12917

Species
- patient_0: symbol p_0; initial 1; EFO:0002618; NCIT:C19700
- patient_1: symbol p_1; initial 0; EFO:0002618; NCIT:C19700
- patient_2: symbol p_2; initial 0; NCIT:C19700; EFO:0002618
- patient_3: symbol p_3; initial 0; NCIT:C19700; EFO:0002618
- patient_4: symbol p_4; initial 0; NCIT:C19700; EFO:0002618
- patient_5: symbol p_5; initial 0; NCIT:C19700; EFO:0002618
- patient_6: symbol p_6; initial 0; NCIT:C19700; EFO:0002618
- patient_7: symbol p_7; initial 0; NCIT:C19700; EFO:0002618
- patient_8: symbol p_8; initial 0; NCIT:C19700; EFO:0002618

Reactions
1. mutation 1-2: patient_1 => patient_2
   rate = compartment * myu * p_1
2. mutation 2-3: patient_2 => patient_3
   rate = compartment * myu * p_2
3. mutation 3-4: patient_3 => patient_4
   rate = compartment * myu * p_3
4. mutation 4-5: patient_4 => patient_5
   rate = compartment * myu * p_4
5. mutation 5-6: patient_5 => patient_6
   rate = compartment * myu * p_5
6. mutation 6-7: patient_6 => patient_7
   rate = compartment * myu * p_6
7. mutation 7-8: patient_7 => patient_8
   rate = compartment * myu * p_7
8. mutation 0-1: patient_0 => patient_1
   rate = compartment * myu * p_0

Rules and equations
- myu = a_0 * exp(b_0 * time)
- c = a * time / (K + time)
- M0_AVG = (Mo_1 + M0_2 + M0_3 + M0_4 + M0_5 + M0_6 + M0_7) / 7
- b_AVG = (b1 + b2 + b3 + b4 + b5 + b6 + b7) / 7
- DT1 = Mo_1 / M0_AVG * exp((b1 - b_AVG) * time) * a * time / (K + time)
- DT2 = M0_2 / M0_AVG * exp((b2 - b_AVG) * time) * a * time / (K + time)
- DT3 = M0_3 / M0_AVG * exp((b3 - b_AVG) * time) * a * time / (K + time)
- DT4 = M0_4 / M0_AVG * exp((b4 - b_AVG) * time) * a * time / (K + time)
- DT5 = M0_5 / M0_AVG * exp((b5 - b_AVG) * time) * a * time / (K + time)
- DT6 = M0_6 / M0_AVG * exp((b6 - b_AVG) * time) * a * time / (K + time)
- DT7 = M0_7 / M0_AVG * exp((b7 - b_AVG) * time) * a * time / (K + time)

Parameters
a (a*) = 40.74; b (b*) = 0; K = 62.04; Mo_1 = 49; M0_2 = 35; M0_3 = 28; M0_4 = 34; M0_5 = 28; M0_6 = 50; M0_7 = 35; b1 (b1*) = 1e-05; b2 (b2*) = 1.8e-05
b3 (b3*) = 3e-05; b4 (b4*) = 1.9e-05; b5 (b5*) = 2.9e-05; b6 (b6*) = 1e-05; b7 (b7*) = 1.8e-05; a_0 (a) = 0.001; b_0 (b) = 0